Relations of Homo sapiens MED28 in Comparative Toxicogenomics Database, through Pathway Commons

MED28 is affected by 17beta-hydroxy-17-methylestra-4,9,11-trien-3-one [PMID 16751804, 17010675]; 2-methylcholine [PMID 21179406]; Nicotine [PMID 16949557]; Resveratrol [PMID 23557933]; aflatoxin B1 [PMID 27153756]; bisphenol A [PMID 33376534]; colforsin daropate hydrochloride [PMID 16751804]; dicrotophos [PMID 28302478]; formaldehyde [PMID 27905399]; hydrogen peroxide [PMID 21179406]; methotrexate [PMID 24449571]; paracetamol [PMID 21420995]; sunitinib [PMID 31533062]; valproic acid [PMID 23179753, 25979313].